ophthalmate biosynthesis

Organism: Arabidopsis thaliana
Source: AraCyc PMN 17

Reactions in order:
1. L-glutamate + 2-oxobutanoate <=> (S)-2-aminobutanoate + 2-oxoglutarate (EC 2.6.1; RXN-20408)
   no enzyme is linked to this step in the database
2. L-glutamate + (S)-2-aminobutanoate + ATP => γ-L-glutamyl-(S)-2-aminobutanoate + ADP + phosphate + H+ (EC 6.3.2.2; RXN-20400)
   no enzyme is linked to this step in the database
3. glycine + γ-L-glutamyl-(S)-2-aminobutanoate + ATP => ophthalmate + ADP + phosphate + H+ (EC 6.3.2.3; RXN-20401)
   no enzyme is linked to this step in the database

Identifier: PWY-8043
Pathway class: Other Biosynthesis
Linked pathways: 2-oxobutanoate -> L-cystathionine + H2O => L-cysteine + 2-oxobutanoate + ammonium
References: PMID 16608839, 13572330, 13522597, 4772629, 5927446, 27827456, 637852, 6721150, 26713511, 29413907, 27426274, 29352090

Summary:
Ophthalmate is a tripeptide analog of glutathione in which the L-cysteine group is replaced by (S)-2-aminobutanoate. It was first discovered during the study of peptides present in calf lens, and was named based on its presence in that tissue [PMID 13471529]. The exact structure was reported in 1958 [PMID 13522597]. The similarity in the structures of ophthalmate and glutathione prompted the suggestion that the two share the same biosynthetic pathway. Indeed, incubation of L-glutamate, (S)-2-aminobutanoate, and glycine in the presence of ATP and lens extract resulted in the biosynthesis of ophthalmate. The authors noted that this process consisted of two enzymatic reactions, and that at least one of the enzymes also participated in glutathione biosynthesis [PMID 13572330]. In a different study of the bovine lens, radioactivity from labeled L-glutamate was found in ophthalmate, supporting the proposed pathway [PMID 4772629]. While both glutathione and ophthalmate are produced by the enzymes, production of the former is usually much more significant. A study with rabbit lens found that the rate of glutathione formation under normal conditions was more than 40 fold higher than that of ophthalmate [PMID 5927446]. In addition to L-glutamate, the second input of the pathway is (S)-2-aminobutanoate. This compound has been shown to be produced from 2-oxobutanoate by a number of aminotransferases, such as aspartate aminotransferase 1 [PMID 27827456]. 2-oxobutanoate is produced by many enzymes, but the main source is belived to be EC 4.4.1.1, cystathionine γ-lyase, which is involved in L-cysteine production [PMID 27827456]. Later studies have shown that production of ophthalmate is not limited to the lens. Studies with mouse have shown synthesis taking place in the liver and the kidney [PMID 637852]. Ophthalmate was also detected in liver and brain of higher animals [PMID 6721150]. More recent work has shown that ophthalmate production is not limited to mammals. It was first discovered that both ophthalmate and norophthalmate form and accumulate in the model cyanobacterium Synechocystis sp. PCC 6803 that has been stressed by glucose [PMID 26713511]. It was later announced that both compounds are produced in all plants [PMID 29413907]. Since conjugation with glutathione is one of the main pathways for the detoxification of reactive metabolites in the liver, depletion of glutathione concentration is a sign of oxidative stress. However, glutathione concentration is difficult to measure directly due to its instability. As the first enzyme of the pathway, EC 6.3.2.2, glutamate—cysteine ligase, is inhibited by glutathione, ophthalmate production is expected to be reversibly correlated to glutathione concentration and thus the serum concentration of ophthalmate has been suggested as a sensitive indicator of hepatic glutathione depletion and oxidative stress [PMID 16608839]. Later work suggested that ophthalmate concentration on its own is not a reliable marker since additional information about the L-methionine status of the system is needed in order to relate it uniquely to the intracellular glutathione concentration. However, when ophthalmate concentration is measured simultaneously with 5-oxo-L-proline concentration, a direct inference of the glutathione concentration can be made [PMID 21888969, 23632663]. An Escherichia coli ΔyggS mutant, which accumulates large amounts of 2-oxobutanoate and (S)-2-aminobutanoate, has been found to produce large amounts of ophthalmate [PMID 27426274]. Further modifications, which included overexpressing gshA and gshB, modifying GshA to avoid inhibition by GSH, and eliminating the catabolic enzyme γ-glutamyltranspeptidase, which can catabolize ophthalmate, resulted in a strain that produces 277 μmol ophthalmate per liter in 24 h [PMID 29352090].
